# [Wnt]-O-(9Z)-hexadec-9-enoyl-L-serine
KEGG compound C21171

[Properties]
* Formula: C20H34N2O4R2

[Reactions]
* Palmitoleoyl-CoA + [Wnt]-L-serine <=> CoA + [Wnt]-O-(9Z)-hexadec-9-enoyl-L-serine (R11201, EC 2.3.1.250)
* [Wnt]-O-(9Z)-hexadec-9-enoyl-L-serine + H2O <=> [Wnt]-L-serine + (9Z)-Hexadecenoic acid (R11202, EC 3.1.1.98)

[Cross-references]
* PubChem: 313369431
